Enzyme: phospholipase A1
EC 3.1.1.32
Class: Hydrolases > Acting on ester bonds > Carboxylic-ester hydrolases
Systematic name: phosphatidylcholine 1-acylhydrolase

## Reaction
phosphatidylcholine + H2O = 2-acylglycerophosphocholine + a carboxylate

## Reactions in KEGG
Phosphatidylserine + H2O <=> 2-Acyl-sn-glycero-3-phosphoserine + Fatty acid (R04034)
Phosphatidylethanolamine + H2O <=> 2-Acyl-sn-glycero-3-phosphoethanolamine + Fatty acid (R02054)
Phosphatidylcholine + H2O <=> 2-Acyl-sn-glycero-3-phosphocholine + (9Z,12Z,15Z)-Octadecatrienoic acid (R07860)
Phosphatidylcholine + H2O <=> 2-Acyl-sn-glycero-3-phosphocholine + Carboxylate (R01314)
Phosphatidylcholine + H2O <=> 2-Acyl-sn-glycero-3-phosphocholine + Fatty acid (R01316)

## Substrates
phosphatidylcholine; H2O

## Products
2-acylglycerophosphocholine; carboxylate

## Pathways
Glycerophospholipid metabolism (map00564)
alpha-Linolenic acid metabolism (map00592)
Metabolic pathways (map01100)
Biosynthesis of secondary metabolites (map01110)

## Comment
This enzyme has a much broader specificity than EC 3.1.1.4 phospholipase A2. Requires Ca2+.

## Orthologs
phospholipase A1/A2 (pldA, K01058): E. coli pldA
phospholipase A1 (LCAT3, K22389): Arabidopsis LCAT3, AT4G19860
HRAS-like suppressor 3 (PLA2G16, K16817): human PLAAT3, PLAAT2
phospholipase A1 (DAD1, K16818): Arabidopsis DAD1
cGAMP-activated phospholipase (capV, K06900)

## History
EC 3.1.1.32 created 1972, modified 1976

## References
Gatt S. Purification and properties of phospholipase A-1 from rat and calf brain. Biochim Biophys Acta 159:304-16 (1968) PMID:5657461
Scandella CJ and Kornberg A. A membrane-bound phospholipase A1 purified from Escherichia coli. Biochemistry 10:4447-56 (1971) PMID:4946924
van den Bosch H. Intracellular phospholipases A. Biochim Biophys Acta 604:191-246 (1980) PMID:6252969
van den Bosch H et al. Isolation and properties of a phospholipase A1 activity from beef pancreas. Biochim Biophys Acta 348:197-209 (1974) PMID:4858811
